Dynamics of Muscle Glycogenolysis Modeled with pH Time Course Computation and pH-Dependent Reaction Equilibria and Enzyme Kinetics (CellML model, repository biosimulations/biosimulations-physiome) (part 2 of 2)

Publication: PMID 16617075

This CellML model runs in PCenv, COR and OpenCell to recreate the published results. The model was adapted from the original matlab, and the units are consistent throughout. This particular model replicates experiment 29, with the fraction of Glycogen Phosphorylase A set to 40%, and it reproduces original matlab output.
ABSTRACT: Cellular metabolites are moieties defined by their specific binding constants to H1, Mg21, and K1 or anions without ligands. As a consequence, every biochemical reaction in the cytoplasm has an associated proton stoichiometry that is generally noninteger- and pH-dependent. Therefore, with metabolic flux, pH is altered in a medium with finite buffer capacity. Apparent equilibrium constants and maximum enzyme velocities, which are functions of pH, are also altered. We augmented an earlier mathematical model of skeletal muscle glycogenolysis with pH-dependent enzyme kinetics and reaction equilibria to compute the time course of pH changes. Analysis shows that kinetics and final equilibrium states of the closed system are highly constrained by the pH-dependent parameters. This kinetic model of glycogenolysis, coupled to creatine kinase and adenylate kinase, simulated published experiments made with a cell-free enzyme mixture to reconstitute the network and to synthesize PCr and lactate in vitro. Using the enzyme kinetic and thermodynamic data in the literature, the simulations required minimal adjustments of parameters to describe the data. These results show that incorporation of appropriate physical chemistry of the reactions with accurate kinetic modeling gives a reasonable simulation of experimental data and is necessary for a physically correct representation of the metabolic network. The approach is general for modeling metabolic networks beyond the specific pathway and conditions presented here.
The original paper reference is cited below:
Dynamics of Muscle Glycogenolysis Modeled with pH Time Course Computation and pH-Dependent Reaction Equilibria and Enzyme Kinetics, Kalyan Vinnakota, Melissa L. Kemp, and Martin J. Kushmerick, 2006, Biophysical Journal, volume 91, 1264-1287. PubMed ID: 16617075

Component glycogen_phosphorylase
  Vfgly = Par_1
  expno = Par_100
  fracA = {Par_2 if expno != 45; 0.001 if time < 40; 0.004 if time >= 40 and time < 80; 0.01 if time >= 80 and time < 100; 0.04 if time >= 100}
  KgpA_glyf = Par_3
  KgpA_pi = Par_4
  KgpA_igly = Par_5
  KgpA_ipi = Par_6
  KgpA_glyb = Par_7
  KgpA_g1p = Par_8
  KgpA_ig1p = Par_9
  Dglya = 1 + Gly / KgpA_glyf + Pi / KgpA_pi + Gly * Pi / (KgpA_glyf * KgpA_ipi) + Gly / KgpA_glyb + G1P / KgpA_g1p + Gly * G1P / (KgpA_ig1p * KgpA_glyb)
  pa = 1.404 / (1 + 10^(5.94 - pH_cy) + 10^(pH_cy - 7.29))
  VbglyA = pa * Vfgly * KgpA_glyb * KgpA_ig1p / (KgpA_igly * KgpA_pi * Kapp_GP)
  glyAF = pa * Vfgly * Pi / (KgpA_igly * KgpA_pi) / Dglya
  glyAR = VbglyA * Gly / (KgpA_glyb * KgpA_ig1p) / Dglya
  flux_GPa = fracA * (Gly * glyAF - G1P * glyAR)
Component glycogen_phosphorylase_B
  fracB = 1 - fracA
  KgpB_pi = Par_10
  KgpB_ipi = Par_11
  KgpB_iglyf = Par_12
  KgpB_g1p = Par_13
  KgpB_ig1p = Par_14
  KgpB_iglyb = Par_15
  Kgp_amp = Par_16
  interactioncoeff = Par_17
  nH = Par_18
  M = (AMP / Kgp_amp)^nH / interactioncoeff / (1 + (AMP / Kgp_amp)^nH / interactioncoeff)
  Dglyb = 1 + Gly / KgpB_iglyf + Pi / KgpB_ipi + Gly / KgpB_iglyb + G1P / KgpB_ig1p + Gly * Pi / (KgpB_iglyf * KgpB_pi) + Gly * G1P / (KgpB_g1p * KgpB_iglyb)
  pb = 1.75 / (1 + 10^(6.12 - pH_cy) + 10^(pH_cy - 7.03))
  VbglyB = pb * Vfgly * KgpB_g1p * KgpB_iglyb / (KgpB_iglyf * KgpB_pi * Kapp_GP)
  glyBF = pb * M * Vfgly * Pi / (KgpB_iglyf * KgpB_pi) / Dglyb
  glyBR = M * VbglyB * Gly / (KgpB_g1p * KgpB_iglyb) / Dglyb
  flux_GPb = fracB * (Gly * glyBF - G1P * glyBR)
Component PGLM
  Vffpglm = Par_19
  Kpglm_g1p = Par_20
  Kpglm_g6p = Par_21
  Vfpglm = Vffpglm * 1.329 / (1 + 10^(-pH_cy + 6.64) + 10^(pH_cy - 8.36))
  Vbpglm = Vfpglm * Kpglm_g6p / (Kpglm_g1p * Kapp_PGLM)
  v_PGLM = (Vfpglm * G1P / Kpglm_g1p - Vbpglm * G6P / Kpglm_g6p) / (1 + G1P / Kpglm_g1p + G6P / Kpglm_g6p)
Component PGI
  Vbbpgi = Par_22
  Kpgi_g6p = Par_23
  Kpgi_f6p = Par_24
  Vbpgi = Vbbpgi / (1 + 10^(-pH_cy + 6.94) + 10^(pH_cy - 9.35))
  Vfpgi = Vbpgi * Kpgi_g6p / Kpgi_f6p * Kapp_PGI
  v_PGI = (Vfpgi * G6P / Kpgi_g6p - Vbpgi * F6P / Kpgi_f6p) / (1 + F6P / Kpgi_f6p + G6P / Kpgi_g6p)
Component PFK
  Vffpfk = Par_25
  Kpfk_f6p = Par_26
  Kpfk_f6pT = Par_27
  Kpfk_atp = Par_28
  Kpfk_atpT = Par_29
  Kpfk_fbp = Par_30
  Kpfk_fbpT = Par_31
  Kpfk_adp = Par_32
  Kpfk_adpT = Par_33
  Kpfki = Par_34
  Kmpfk = Par_35
  d = Par_36
  e_ = Par_37
  Lo = Par_38
  Vfpfk = Vffpfk / (1 + (pH_cy / 6.8)^(-30))
  Vbpfk = Vfpfk * Kpfk_fbp * Kpfk_adp / (Kpfk_f6p * Kpfk_atp * Kapp_PFK)
  L = Lo * ((1 + ATP / Kpfki) / (1 + d * ATP / Kpfki) * (1 + e_ * AMP / Kmpfk) / (1 + AMP / Kmpfk))^4
  alpha = Kpfk_f6p * Kpfk_atp / (Kpfk_f6pT * Kpfk_atpT)
  Delta = (1 + F6P / Kpfk_f6p) * (1 + ATP / Kpfk_atp) + FBP / Kpfk_fbp + ADP / Kpfk_adp * (1 + FBP / Kpfk_fbp)
  Deltap = (1 + F6P / Kpfk_f6pT) * (1 + ATP / Kpfk_atpT) + FBP / Kpfk_fbpT + ADP / Kpfk_adpT * (1 + FBP / Kpfk_fbpT)
  v_PFK = (Vfpfk * F6P * ATP / (Kpfk_f6p * Kpfk_atp) / Delta - Vbpfk * ADP * FBP / (Kpfk_adp * Kpfk_fbp) / Delta) * (1 + alpha * L * (Deltap / Delta)^3) / (1 + L * (Deltap / Delta)^4)
Component ALD
  Vffald = Par_39
  Kald_fbp = Par_40
  Kald_dhap = Par_41
  Kald_gap = Par_42
  Vfald = Vffald * 1.013 / (1 + 10^(-pH_cy + 5.32) + 10^(pH_cy - 9.15))
  Vbald = Vfald * Kald_gap * Kald_dhap / (Kald_fbp * Kapp_ALD)
  v_ALD = (Vfald * FBP / Kald_fbp - Vbald * GAP * DHAP / (Kald_gap * Kald_dhap)) / (1 + FBP / Kald_fbp + GAP / Kald_gap + DHAP / Kald_dhap)
Component TPI
  Vfftpi = Par_43
  Ktpi_gap = Par_44
  Ktpi_dhap = Par_45
  Vftpi = Vfftpi
  Vbtpi = Vftpi * Ktpi_dhap / (Ktpi_gap * Kapp_TPI)
  v_TPI = (Vftpi * GAP / Ktpi_gap - Vbtpi * DHAP / Ktpi_dhap) / (1 + GAP / Ktpi_gap + DHAP / Ktpi_dhap)
Component G3PDH
  Vbbg3pdh = Par_46
  Kg3pdh_g3p = Par_47
  Kg3pdh_nad = Par_48
  Kg3pdh_dhap = Par_49
  Kg3pdh_nadh = Par_50
  Dg3pdh = (1 + G3P / Kg3pdh_g3p + NADH / Kg3pdh_nadh) * (1 + DHAP / Kg3pdh_dhap + NAD / Kg3pdh_nadh)
  Vbg3pdh = Vbbg3pdh
  Vfg3pdh = Vbg3pdh * Kg3pdh_g3p * Kg3pdh_nad * Kapp_G3PDH / (Kg3pdh_dhap * Kg3pdh_nadh)
  v_G3PDH = (Vfg3pdh * G3P * NAD / (Kg3pdh_g3p * Kg3pdh_nad) - Vbg3pdh * DHAP * NADH / (Kg3pdh_dhap * Kg3pdh_nadh)) / Dg3pdh
Component GAPDH
  Vffgad = Par_51
  Kgapdh_gap = Par_52
  Kgapdh_nad = Par_53
  Kgapdh_pi = Par_54
  Kgapdh_bpg = Par_55
  Kgapdh_nadh = Par_56
  Dgap = 1 + Pi / Kgapdh_pi + GAP / Kgapdh_gap + NAD / Kgapdh_nad + GAP * NAD / (Kgapdh_gap * Kgapdh_nad) + GAP * NAD * Pi / (Kgapdh_gap * Kgapdh_nad * Kgapdh_pi) + BPG / Kgapdh_bpg + NADH / Kgapdh_nadh + BPG * NADH / (Kgapdh_nadh * Kgapdh_bpg)
  Vfgad = Vffgad * 0.0007 * exp(pH_cy * 0.8979)
  Vbgad = Vfgad * Kgapdh_bpg * Kgapdh_nadh / (Kgapdh_gap * Kgapdh_pi * Kgapdh_nad * Kapp_GAPDH)
  v_GAPDH = (Vfgad * GAP * NAD * Pi / (Kgapdh_nad * Kgapdh_gap * Kgapdh_pi) - Vbgad * BPG * NADH / (Kgapdh_bpg * Kgapdh_nadh)) / Dgap
Component PGK
  Vbbpgk = Par_57
  Kpgk_bpg = Par_58
  Kpgk_adp = Par_59
  Kpgk_3pg = Par_60
  Kpgk_atp = Par_61
  Vbpgk = Vbbpgk
  Vfpgk = Vbpgk * Kpgk_bpg * Kpgk_adp / (Kpgk_3pg * Kpgk_atp) * Kapp_PGK
  D_PGK = 1 + ADP / Kpgk_adp + BPG / Kpgk_bpg + BPG * ADP / (Kpgk_bpg * Kpgk_adp) + P3G / Kpgk_3pg + ATP / Kpgk_atp + P3G * ATP / (Kpgk_3pg * Kpgk_atp)
  v_PGK = (Vfpgk * BPG * ADP / (Kpgk_adp * Kpgk_bpg) - Vbpgk * ATP * P3G / (Kpgk_atp * Kpgk_3pg)) / D_PGK
Component PGM
  Vffpgm = Par_62
  Kpgm_3pg = Par_63
  Kpgm_2pg = Par_64
  Vfpgm = Vffpgm * 0.989 / (1 + 10^(-pH_cy + 5.62) + 10^(pH_cy - 8.74))
  Vbpgm = Vfpgm * Kpgm_2pg / (Kpgm_3pg * Kapp_PGM)
  v_PGM = (Vfpgm * P3G / Kpgm_3pg - Vbpgm * P2G / Kpgm_2pg) / (1 + P3G / Kpgm_3pg + P2G / Kpgm_2pg)
Component ENOL
  Vffen = Par_65
  Ken_2pg = Par_66
  Ken_pep = Par_67
  Vfen = Vffen
  Vben = Vfen * Ken_pep / (Ken_2pg * Kapp_ENOL)
  v_ENOL = (Vfen * P2G / Ken_2pg - Vben * PEP / Ken_pep) / (1 + PEP / Ken_pep + P2G / Ken_2pg)
Component PK
  Vffpk = Par_68
  Kpk_pep = Par_69
  Kpk_adp = Par_70
  Kpk_pyr = Par_71
  Kpk_atp = Par_72
  Vfpk = Vffpk * 1.05 / (1 + 10^(-pH_cy + 5.58) + 10^(pH_cy - 8.79))
  Vbpk = Vfpk * Kpk_pyr * Kpk_atp / (Kpk_pep * Kpk_adp * Kapp_PK)
  v_PK = (Vfpk * PEP * ADP / (Kpk_pep * Kpk_adp) - Vbpk * PYR * ATP / (Kpk_pyr * Kpk_atp)) / (1 + PEP / Kpk_pep + ADP / Kpk_adp + PEP * ADP / (Kpk_pep * Kpk_adp) + ATP / Kpk_atp + PYR / Kpk_pyr + PYR * ATP / (Kpk_pyr * Kpk_atp))
Component LDH
  Vffldh = Par_73
  Kldh_pyr = Par_74
  Kldh_nadh = Par_75
  Kldh_lac = Par_76
  Kldh_nad = Par_77
  Vfldh = Vffldh * ((-0.1134) * pH_cy + 1.6069)
  Vbldh = Vfldh * Kldh_lac * Kldh_nad / (Kldh_pyr * Kldh_nadh * Kapp_LDH)
  v_LDH = (Vfldh * PYR * NADH / (Kldh_pyr * Kldh_nadh) - Vbldh * LAC * NAD / (Kldh_lac * Kldh_nad)) / (1 + PYR / Kldh_pyr + NADH / Kldh_nadh + PYR * NADH / (Kldh_pyr * Kldh_nadh) + LAC / Kldh_lac + NAD / Kldh_nad + LAC * NAD / (Kldh_lac * Kldh_nad))
Component ATPase
  VmaxATPase = {Par_88 if expno != 5 and expno != 45; Par_88 if expno != 5 and expno = 45 and time >= 110; Par_88 if expno = 5 and time > 30; otherwise 0}
  Katp_ATPase = Par_89
  ATPase = VmaxATPase * ATP / (Katp_ATPase + ATP)
Component creatine_kinase
  VforCK = Par_78
  Kck_pcr = Par_79
  Kck_iatp = Par_80
  Kck_iadp = Par_81
  Kck_ipcr = Par_82
  Kck_cr = Par_83
  VrevCK = VforCK / Kapp_CK * Kck_iatp * Kck_cr / (Kck_iadp * Kck_pcr)
  CK = (VrevCK * ATP * Cr / (Kck_iatp * Kck_cr) - VforCK * ADP * PCr / (Kck_iadp * Kck_pcr)) / (1 + ADP / Kck_iadp + PCr / Kck_ipcr + PCr * ADP / (Kck_iadp * Kck_pcr) + ATP / Kck_iatp + Cr * ATP / (Kck_cr * Kck_iatp))
Component adenylate_kinase
  Vfadk = Par_84
  Kadk_amp = Par_85
  Kadk_atp = Par_86
  Kadk_adp = Par_87
  Vbadk = Vfadk * Kadk_adp^2 / (Kadk_amp * Kadk_atp * Kapp_ADK)
  ADK = (Vfadk * ATP * AMP / (Kadk_atp * Kadk_amp) - Vbadk * (ADP / Kadk_adp)^2) / (1 + ATP / Kadk_atp + AMP / Kadk_amp + ATP * AMP / (Kadk_atp * Kadk_amp) + 2 * ADP / Kadk_adp + ADP^2 / Kadk_adp^2)
Component buffer_capacity
  carnosine = Par_92
  tris = Par_91
  acetate = Par_93
  bufcapfixed = ln(10) * carnosine * 10^(-pH_cy - 6.87) / (10^(-pH_cy) + 10^(-6.87))^2 + ln(10) * tris * 10^(-pH_cy - 8.3) / (10^(-pH_cy) + 10^(-8.3))^2 + ln(10) * acetate * 10^(-pH_cy - 4.8) / (10^(-pH_cy) + 10^(-4.8))^2
  bufcapmetab = ln(10) * 10^(-pH_cy) * c0 * (1 + dNavgPidH * Pi + dNavgATPdH * ATP + dNavgADPdH * ADP + dNavgAMPdH * AMP + dNavgPCRdH * PCr + dNavgCRdH * Cr + dNavgG1PdH * G1P + dNavgG6PdH * G6P + dNavgF6PdH * F6P + dNavgFDPdH * FBP + dNavgGAPdH * GAP + dNavgDHAPdH * DHAP + dNavgG3PdH * G3P + dNavg13DPGdH * BPG + dNavg3PGdH * P3G + dNavg2PGdH * P2G + dNavgPEPdH * PEP + dNavgPYRdH * PYR + dNavgLACdH * LAC)
  protons_consumed = deltaH_CK * (-CK) + deltaH_ADK * ADK + deltaH_PGLM * v_PGLM + deltaH_GP * (flux_GPa + flux_GPb) + deltaH_PGI * v_PGI + deltaH_PFK * v_PFK + deltaH_ALD * v_ALD + deltaH_TPI * v_TPI + deltaH_GAPDH * v_GAPDH + deltaH_PGK * v_PGK + deltaH_PGM * v_PGM + deltaH_ENOL * v_ENOL + deltaH_PK * v_PK + deltaH_LDH * v_LDH + deltaH_G3PDH * v_G3PDH
  CKprtflux = deltaH_CK * (-CK)
  glycprtflux = deltaH_PGLM * v_PGLM + deltaH_GP * (flux_GPa + flux_GPb) + deltaH_PGI * v_PGI + deltaH_PFK * v_PFK + deltaH_ALD * v_ALD + deltaH_TPI * v_TPI + deltaH_GAPDH * v_GAPDH + deltaH_PGK * v_PGK + deltaH_PGM * v_PGM + deltaH_ENOL * v_ENOL + deltaH_PK * v_PK + deltaH_LDH * v_LDH + deltaH_G3PDH * v_G3PDH
  pHODEterm1 = protons_consumed / (bufcapfixed + bufcapmetab)
  pHODEterm2 = (dNavgPidmg * Pi + dNavgATPdmg * ATP + dNavgADPdmg * ADP + dNavgAMPdmg * AMP + dNavgPCRdmg * PCr + dNavgCRdmg * Cr + dNavgG1Pdmg * G1P + dNavgG6Pdmg * G6P + dNavgF6Pdmg * F6P + dNavgFDPdmg * FBP + dNavgGAPdmg * GAP + dNavgDHAPdmg * DHAP + dNavgG3Pdmg * G3P + dNavg13DPGdmg * BPG + dNavg3PGdmg * P3G + dNavg2PGdmg * P2G + dNavgPEPdmg * PEP + dNavgPYRdmg * PYR + dNavgLACdmg * LAC) / (bufcapfixed + bufcapmetab)
  denom_mgODE = -1 - (dmgATP2dmg * ATP + dmgADPdmg * ADP + dmgAMPdmg * AMP + dmgPidmg * Pi + dmgPCRdmg * PCr + dmgG1Pdmg * G1P + dmgFDPdmg * FBP + dmgG3Pdmg * G3P + dmgDHAPdmg * DHAP + dmgPEPdmg * PEP + dmg2PGdmg * P2G + dmgLACdmg * LAC)
  RHSterm1_mgODE = (dmgATP2dpH * ATP + dmgADPdpH * ADP + dmgAMPdpH * AMP + dmgPidpH * Pi + dmgPCRdpH * PCr + dmgG1PdpH * G1P + dmgFDPdpH * FBP + dmgG3PdpH * G3P + dmgDHAPdpH * DHAP + dmgPEPdpH * PEP + dmg2PGdpH * P2G + dmgLACdpH * LAC) / denom_mgODE
  denomMgpHODE = 1 - RHSterm1_mgODE * pHODEterm2
Component differential_equations
  values: PCr = 1e-09 molar, Cr = 0.03 molar, NAD = 0.0005 molar, NADH = 1e-09 molar, ATP = 0.005 molar, ADP = 1e-09 molar, AMP = 1e-09 molar, Pi = 0.03 molar, Gly = 0.04 molar, G1P = 1e-09 molar, G6P = 1e-09 molar, F6P = 1e-09 molar, FBP = 1e-09 molar, DHAP = 1e-09 molar, G3P = 1e-09 molar, GAP = 1e-09 molar, BPG = 1e-09 molar, P3G = 1e-09 molar, P2G = 1e-09 molar, PEP = 1e-09 molar, PYR = 1e-09 molar, LAC = 1e-09 molar, Mg = 0.000513266 molar, pH_calc = 7.8, protonload = 0 molar
  d(PCr)/dtime = dPCrdt
  dPCrdt = CK
  d(Cr)/dtime = dCrdt
  dCrdt = -CK
  d(NAD)/dtime = dNADdt
  dNADdt = -v_GAPDH - v_G3PDH + v_LDH
  d(NADH)/dtime = dNADHdt
  dNADHdt = v_GAPDH + v_G3PDH - v_LDH
  d(ATP)/dtime = dATPdt
  dATPdt = -CK - ADK - v_PFK + v_PGK + v_PK - ATPase
  d(ADP)/dtime = dADPdt
  dADPdt = CK + 2 * ADK + v_PFK - v_PGK - v_PK + ATPase
  d(AMP)/dtime = dAMPdt
  dAMPdt = -ADK
  d(Pi)/dtime = dPidt
  dPidt = -(flux_GPa + flux_GPb) - v_GAPDH + ATPase
  d(Gly)/dtime = dGlydt
  dGlydt = -(flux_GPa + flux_GPb)
  d(G1P)/dtime = dG1Pdt
  dG1Pdt = flux_GPa + flux_GPb - v_PGLM
  d(G6P)/dtime = dG6Pdt
  dG6Pdt = v_PGLM - v_PGI
  d(F6P)/dtime = dF6Pdt
  dF6Pdt = v_PGI - v_PFK
  d(FBP)/dtime = dFBPdt
  dFBPdt = v_PFK - v_ALD
  d(DHAP)/dtime = dDHAPdt
  dDHAPdt = v_ALD + v_TPI + v_G3PDH
  d(G3P)/dtime = dG3Pdt
  dG3Pdt = -v_G3PDH
  d(GAP)/dtime = dGAPdt
  dGAPdt = v_ALD - v_TPI - v_GAPDH
  d(BPG)/dtime = dBGPdt
  dBGPdt = v_GAPDH - v_PGK
  d(P3G)/dtime = dP3Gdt
  dP3Gdt = v_PGK - v_PGM
  d(P2G)/dtime = dP2Gdt
  dP2Gdt = v_PGM - v_ENOL
  d(PEP)/dtime = dPEPdt
  dPEPdt = v_ENOL - v_PK
  d(PYR)/dtime = dPYRdt
  dPYRdt = v_PK - v_LDH
  d(LAC)/dtime = dLACdt
  dLACdt = v_LDH
  RHSterm2_mgODE = (mgATP2 * dATPdt + mgADP * dADPdt + mgAMP * dAMPdt + mgPi * dPidt + mgPCR * dPCrdt + mgG1P * dG1Pdt + mgFDP * dFBPdt + mgG3P * dG3Pdt + mgDHAP * dDHAPdt + mgPEP * dPEPdt + mg2PG * dP2Gdt + mgLAC * dLACdt) / denom_mgODE
  fixmg = 1
  d(Mg)/dtime = {fixmg * (RHSterm2_mgODE + RHSterm1_mgODE * pHODEterm1) / (1 - RHSterm1_mgODE * pHODEterm2) if time <= 1; otherwise fixmg * RHSterm2_mgODE}
  fixpH = Par_99
  d(pH_calc)/dtime = fixpH * (pHODEterm1 + RHSterm2_mgODE * pHODEterm2) / (1 - RHSterm1_mgODE * pHODEterm2)
  d(protonload)/dtime = -protons_consumed